PDLIM3: pathway-derived functional interactions
Reactome functional interaction network. Organism: Homo sapiens.

PDLIM3 is acted on by [expression control] EP300.